Organism: Homo sapiens
Source: DisGeNet, disease

Members (19):
1. ABCG5, AHR, ANGPTL4, APOB, APOE, ATP7B, CETP, DNAH11, HP, KLF14, LDLR, LEPR, LPL, MACO1, NEIL1, PLTP, PPARA, PPARG, VNN1

Category: Dyslipidemias